Metaretinochromes (cpd27503) in ModelSEED biochemistry

Synonyms: a metaretinochrome

MetaCyc Metaretinochromes

Formed in:
- hn + Retinochromes <=> Metaretinochromes (rxn23609)
Consumed in:
- All-trans-retinal-RALBPs + Metaretinochromes <=> 11C-Retinal-RALBPs + Retinochromes (rxn23610)